MNXR151863: reaction in the MetaNetX namespace

Reaction: (2E)-2-hydroxypenta-2,4-dienoate (MNXM1107795) + salicylate (MNXM730078) = 2-hydroxy-6-(2-hydroxyphenyl)-6-oxo-cis,cis-hexa-2,4-dienoate (MNXM739693) + H2O (WATER)
Mass and charge balanced.
Compounds:
- (2E)-2-hydroxypenta-2,4-dienoate (MNXM1107795; chebi:60886), C5H5O3, charge -1, SMILES C=C/C=C(/O)C(=O)[O-]
- salicylate (MNXM730078; chebi:30762), C7H5O3, charge -1, SMILES O=C([O-])C1=C(O)C=CC=C1
- 2-hydroxy-6-(2-hydroxyphenyl)-6-oxo-cis,cis-hexa-2,4-dienoate (MNXM739693; chebi:79172), C12H8O5, charge -2, SMILES O=C(/C=C\C=C(\O)C(=O)[O-])C1=CC=CC=C1[O-]
- H2O (WATER; mnx:WATER), H2O, charge 0, SMILES [H]O[H]
EC numbers: 3.7.1.-

The same reaction in each source database:
- KEGG R05360: 2-Hydroxy-6-oxo-6-(2-hydroxyphenyl)-hexa-2,4-dienoate + H2O <=> Salicylate + 2-Hydroxy-2,4-pentadienoate
